HACD3 (Homo sapiens): relations recorded in Comparative Toxicogenomics Database
This database curates links between chemicals and genes. Its gene-to-gene pairs are inferred by rule, often only because both genes are linked to the same chemical, so the cited papers may not show a direct effect.

HACD3 has its expression controlled by FGF2 [PMID 37664457].
HACD3 is affected by 2,3,7,8-tetrachlorodibenzodioxine [PMID 21570461, 22574217]; FR900359 [PMID 37730182]; Lactic Acid [PMID 30851411]; N(alpha)-methyl-L-tryptophan [PMID 31054353]; N-methyl-4-phenylpyridinium [PMID 24806433]; Resveratrol [PMID 23557933]; acrolein [PMID 32699268]; all-trans-retinoic acid [PMID 33167477]; alpha-pinene [PMID 32699268]; benzatropine [PMID 34122009]; benzo[a]pyrene diol epoxide I [PMID 20018196]; bis(2-chloroethyl) sulfide [PMID 19845377]; bisphenol A [PMID 34186270]; bisphenol F [PMID 34186270]; cadmium atom [PMID 35301059]; cadmium dichloride [PMID 26472689]; cannabidiol [PMID 34122009]; cisplatin [PMID 27594783]; clozapine [PMID 34122009]; crocidolite asbestos [PMID 17331233]; cyclosporin A [PMID 20106945, 25562108]; dicrotophos [PMID 28302478]; emodin [PMID 16045814]; hexadecanoic acid [PMID 28073184]; ivermectin [PMID 32959892].
HACD3 is affected by lead(0) [PMID 37386098]; methyl methanesulfonate [PMID 23649840]; ozone [PMID 32699268]; paracetamol [PMID 21420995, 29067470]; ribonucleotide; volatile organic compound [PMID 32699268].